# yejLM

Organism: Escherichia coli K-12 MG1655
Source: RegulonDB 14.5
Location: 2284129-2286136, forward strand
Promoter sequences: the transcription start is the capital letter

Genes in order:
1. yejL (b2187): DUF1414 domain-containing protein YejL
2. lapC (b2188): lipopolysaccharide signal transducer LapC

Transcription units:
- yejL, lapC. Weak evidence.
